A lipid-related gene of Rattus norvegicus (LIPID MAPS Proteome Database).

EC Number: 2.7.8.27
Summary: alpha-chemokine; involved in inducing lung inflammation [RGD, Feb 2006]
Catalytic Activity: A ceramide + a phosphatidylcholine = a sphingomyelin + a 1,2-diacyl-sn-glycerol.
Function: Sphingomyelin synthases synthesize the sphingolipid, sphingomyelin, through transfer of the phosphatidyl head group, phosphatidylcholine, on to the primary hydroxyl of ceramide. The reaction is bidirectional depending on the respective levels of the sphingolipid and ceramide. Golgi apparatus SMS1 directly and specifically recognizes the choline head group on the substrate, requiring two fatty chains on the choline-P donor molecule in order to be recognized efficiently as a substrate. Major form in macrophages. Required for cell growth in certain cell types. Suppresses BAX-mediated apoptosis and also prevents cell death in response to stimuli such as hydrogen peroxide, osmotic stress, elevated temperature and exogenously supplied sphingolipids. May protect against cell death by reversing the stress-inducible increase in levels of proapoptotic ceramide (By similarity)
Similarity: Belongs to the sphingomyelin synthase family
Similarity: Contains 1 SAM (sterile alpha motif) domain
Subcellular Location: Golgi apparatus membrane ; Multi-pass membrane protein .
KEGG pathways: Metabolic pathways; Sphingolipid metabolism
Reactome pathways: Metabolism; Metabolism of lipids and lipoproteins; Sphingolipid de novo biosynthesis; Sphingolipid metabolism
GO function: ceramide cholinephosphotransferase activity (ISS); kinase activity (IEA); sphingomyelin synthase activity (ISS)
GO process: apoptotic process (IEA); cell growth (ISS); cellular response to lipopolysaccharide (IEP); cellular response to tumor necrosis factor (IEP); inflammatory response (IDA); negative regulation of extrinsic apoptotic signaling pathway (IEA); positive regulation of gene expression (IDA); sphingomyelin biosynthetic process (ISS)
GO component: Golgi trans cisterna (IEA); integral component of Golgi membrane (ISS)
Domains: Sphingomyelin synthase-like domain; Sterile alpha motif domain; Sterile alpha motif/pointed domain

Name of this entry: Sgms1, sphingomyelin synthase 1 (Rattus norvegicus).